Pathway figure: Glutamate-mediated, calcium-related signaling in glioma progression
Paper: Pathway analysis of glutamate-mediated, calcium-related signaling in glioma progression. Zhe Pei, et al. Biochem Pharmacol. ;176:113814-113814. PMC8403340, F3
Possible Homo sapiens genes, matched automatically to the figure's text: LRFN1, GSG1L, CDH23, DCHS2, DLGAP1, GRIA1, GRIN1, CALN1, OTOF, DLG4, HOMER1, GRM3, MYL9, MYL12A, MYLK, DLGAP4, CALM1, CACNA2D1, GRM5, CACNB1, CACNB2, GRIK1, CACNA1G, CACNA1S, GLUL, CACNA1C, GRIK2, CACNA1D, PCDHA3, FKBP1A, ASPH, MTOR, TRDN, GRIK3, GRIN2B, PCDHA1, RYR2, RYR3, ACVR1, FKBP1B, PPP3R1, GRIA3, TGFBR1, LRFN2, MYL10, MYH9, MYL2, CACNA1B, CACNG1

Caption: A. Protein-protein interaction-derived glutamatergic receptor subnetwork. This glutamatergic receptor subnetwork consists of 26 genes including GRM5 and GSG1L, two glutamatergic receptor subtypes expressed in P7 glial cells. B. An optimized PPI network of glutamatergic receptor subtypes and calcium signaling proteins. Two subunits of NMDARs (GRIN2A, GRIN2B) are highly expressed in GBM and interact with voltage-gated calcium channels and actin-based motor molecule, myosin (MYLs, MYHs). NMDARs and mGluR1/3 (GRM3, GRM5) are connected, interacting with Calmodulin-1 (CALM1) and also links to AMPA receptor (GRIA1), myosin and voltage-gated calcium channels networks. The extended PPI network connections were established base on human tumor databases (KEGG, Gene Ontology). C. Protein-protein interaction subnetwork with AMPAR subunit GRIA3 and NMDAR subunits GRIK1 and GRIK5 in LGG. GluRs, mGluR3 and iGluR Kainate1/5 (GRIK1, GRIK5) are connected to voltage-gated calcium channels and intracellular calcium channels either directly or through Disks large homolog 4 (DLG4) and Calmodulin-1 (CALM1).
